PRKCD: pathway-derived functional interactions
Reactome functional interaction network. Organism: Homo sapiens.

- PRKCD acts on [activation, catalysis] STAT1.
- PRKCD acts on [activation] BCAR1, CABIN1, CRK, GLI2, HRAS, MAP2K1, MYL11, NFKB1, NFKBIA, NOS3, PTK2B, RAF1, RELA, SDC4, STAT3, TBXA2R, TP53.
- PRKCD acts on [catalysis] ADAM17, CARD9, CHUK, ELAVL1, GRIN1, GRIN2A, GRIN2B, GRIN2C, GRIN2D, GRIN3A, IFNG, IFNGR1, IFNGR2, IKBKB, JAK2, NCF1, NCF2, NCF4, NFE2L2, PIN1, SPHK1.
- PRKCD acts on and is acted on by [activation, catalysis] CASP3.
- PRKCD acts on and is acted on by [activation] LYN, SRC.
- PRKCD acts on and is inhibited (-) by [activation, inhibition] PPP1R13L, SOCS3.
- PRKCD acts on and is inhibited (-) by [catalysis, inhibition] JAK1.
- PRKCD inhibits (-) [inhibition] CALM3.
- PRKCD is acted on by [activation] BLK, FGR, FYN, GRB2, HCK, IGF1, IGF1R, IRS1, LCK, MAP2K4, PIK3CA, PIK3R1, RACK1, SHC1, SHH, SOS1, YES1.
- PRKCD is acted on by [catalysis] CHRM1, CHRM2, CHRM3, CHRM4, CHRM5, PDPK1, RIPK1, TRADD, TRAF2.
- PRKCD is functionally linked, without direction, to [catalysis, inhibition] GRK2.
- PRKCD is functionally linked, without direction, to [same complex, shared input] BAD, MAPK3, SDC2, SNCA.
- PRKCD is functionally linked, without direction, to [same reaction] LPAR1, LPAR2, LPAR3, PRKG1.
- PRKCD is inhibited by (-) [inhibition] IL6, IL6R, IL6ST, LMO4.